Category: Striatal neurons of patients with Huntington disease
Organism: Homo sapiens
Source: UniProt tissue, tissue

Members (2):
1. TP73, YAP1